Relations of Homo sapiens 10,11-dihydro-12-oxo-LTB4 in Recon X, through Pathway Commons
These relations were computed from reaction records, so a cited paper may support only one of the underlying steps.

10,11-dihydro-12-oxo-LTB4 is produced from 12-dehydro-leukotriene B4(1-) [PMID 8244977, 9862787].
10,11-dihydro-12-oxo-LTB4 is used to produce 12-dehydro-leukotriene B4(1-) [PMID 8244977, 9862787].